Pathway: Metabolic pathways (part 16 of 40)
KEGG reference pathway map01100

Coenzyme A biosynthesis, pantothenate => CoA (module M00120):
Step 3: (R)-4'-Phosphopantothenoyl-L-cysteine <=> Pantetheine 4'-phosphate. Reaction R03269 (PPCDC, coaBC), as in step 6 of module M00914.
Step 4: Pantetheine 4'-phosphate <=> Dephospho-CoA. Reaction R03035 (coaD, pantetheine-phosphate adenylyltransferase, COASY), as in step 7 of module M00914.
Step 5: Dephospho-CoA <=> CoA. Reaction R00130: ATP + Dephospho-CoA <=> ADP + CoA [EC 2.7.1.24]. Catalysed by dephospho-CoA kinase (coaE, K00859); phosphopantetheine adenylyltransferase / dephospho-CoA kinase (COASY, K02318).

Sphingosine biosynthesis (module M00099):
Step 1: Palmitoyl-CoA <=> 3-Dehydrosphinganine. Reaction R01281: Palmitoyl-CoA + L-Serine <=> 3-Dehydrosphinganine + CoA + CO2 [EC 2.3.1.50]. Catalysed by serine palmitoyltransferase (SPT, spt, K00654).
Step 2: 3-Dehydrosphinganine <=> Sphinganine. Reaction R02978: Sphinganine + NADP+ <=> 3-Dehydrosphinganine + NADPH + H+ [EC 1.1.1.102]. Catalysed by 3-dehydrosphinganine reductase (KDSR, kdsr, K04708).
Step 3: Sphinganine <=> Dihydroceramide. Reaction R06517: Acyl-CoA + Sphinganine <=> CoA + Dihydroceramide [EC 2.3.1.24, 2.3.1.291, 2.3.1.297, 2.3.1.298, 2.3.1.299]. Catalysed by very-long-chain ceramide synthase (LAG1, LAC1, K04709); sphingoid base N-stearoyltransferase (CERS1, LASS1, K04710); sphingoid base N-palmitoyltransferase (CERS5_6, LASS5_6, K23727); very-long-chain ceramide synthase (CERS2_4, LASS2_4, K24621); very-long-chain ceramide synthase / ultra-long-chain ceramide synthase (CERS3, LASS3, K24622); very-long-chain ceramide synthase (LOH1_3, K28194); ceramide synthase (LOH2, K28195).
Step 4: Dihydroceramide <=> N-Acylsphingosine. Reaction R06519: Dihydroceramide + 2 Ferrocytochrome b5 + Oxygen + 2 H+ <=> N-Acylsphingosine + 2 Ferricytochrome b5 + 2 H2O [EC 1.14.19.17]. Catalysed by sphingolipid 4-desaturase/C4-monooxygenase (DEGS, K04712).
Step 5: N-Acylsphingosine <=> Sphingosine. Reaction R01494: N-Acylsphingosine + H2O <=> Fatty acid + Sphingosine [EC 3.5.1.23]. Catalysed by alkaline ceramidase (ACER1_2, ASAH3, K01441); acid ceramidase (ASAH1, K12348); neutral ceramidase (ASAH2, K12349).

Ornithine biosynthesis, mediated by LysW, glutamate => ornithine (module M00763):
Step 1: L-Glutamate <=> LysW-L-glutamate. Reaction R10929: L-Glutamate + alpha-Aminoadipate carrier protein LysW + ATP <=> LysW-L-glutamate + ADP + Orthophosphate [EC 6.3.2.60, 6.3.2.-]. Catalysed by glutamate---[amino group carrier protein] ligase (argX, K19412); alpha-aminoadipate-LysW ligase/glutamate-LysW ligase (K25032).
Step 2: LysW-L-glutamate <=> LysW-L-glutamyl 5-phosphate. Reaction R10930: LysW-L-glutamate + ATP <=> LysW-L-glutamyl 5-phosphate + ADP [EC 2.7.2.19, 2.7.2.-]. Catalysed by [amino group carrier protein]-L-2-aminoadipate/L-glutamate 6-kinase (lysZ, argB, K05828).
Step 3: LysW-L-glutamyl 5-phosphate <=> LysW-L-glutamate 5-semialdehyde. Reaction R10931: LysW-L-glutamyl 5-phosphate + NADPH + H+ <=> LysW-L-glutamate 5-semialdehyde + NADP+ + Orthophosphate [EC 1.2.1.106]. Catalysed by [amino group carrier protein]-6-phospho-L-2-aminoadipate/5-phospho-L-glutamate reductase (lysY, argC, K05829).
Step 4: LysW-L-glutamate 5-semialdehyde <=> LysW-L-ornithine. Reaction R10932: LysW-L-glutamate 5-semialdehyde + L-Glutamate <=> LysW-L-ornithine + 2-Oxoglutarate [EC 2.6.1.-]. Catalysed by [amino-group carrier protein]-gamma-(L-lysyl/L-ornithyl)-L-glutamate aminotransferase (lysJ, argD, K05830).
Step 5: LysW-L-ornithine <=> L-Ornithine. Reaction R10933: LysW-L-ornithine + H2O <=> L-Ornithine + alpha-Aminoadipate carrier protein LysW [EC 3.5.1.132]. Catalysed by [amino group carrier protein]-lysine/ornithine hydrolase (lysK, argE, K05831).

Dihydrokalafungin biosynthesis, octaketide => dihydrokalafungin (module M00779):
Step 1: Octaketide bicyclic intermediate <=> (S)-Chiral alcohol. Reaction R09306: Octaketide bicyclic intermediate + NADPH + H+ <=> (S)-Chiral alcohol + NADP+ [EC 1.1.1.-]. Catalysed by ketoreductase RED1 (actVI1, RED1, K05556).
Step 2: Reaction R09307: (S)-Chiral alcohol <=> (S)-Hemiketal. Catalysed by ketoreductase RED1 (actVI1, RED1, K05556).
Step 3: (S)-Hemiketal <=> (S)-DNPA. Reaction R09308: (S)-Hemiketal <=> (S)-DNPA + H2O [EC 4.2.1.-]. Catalysed by ketoreductase RED1 (actVI1, RED1, K05556); actinorhodin biosynthesis protein ActVIA (actVIA, K14626); dehydratase (actVI3, K14627).
Step 4: Reaction R06695: (S)-DNPA <=> 6-Deoxydihydrokalafungin. Catalysed by enoyl reductase (actVI2, K14628); enoyl reductase (actVI4, K14629).
Step 5: 6-Deoxydihydrokalafungin => Dihydrokalafungin. Reaction R09314: 6-Deoxydihydrokalafungin + Reduced FMN + Oxygen <=> Dihydrokalafungin + FMN + H2O [EC 1.14.14.-]. Catalysed by two-component flavin-dependent monooxygenase (actVA5, K14630). Then: Reaction R05705: Reduced FMN + NAD+ <=> FMN + NADH + H+ [EC 1.5.1.36, 1.5.1.39, 1.5.1.41, 1.5.1.42, 1.5.1.-]. Catalysed by flavin reductase (NADH) (hpaC, K00484); NAD(P)H-flavin reductase (fre, ubiB, K05368); flavin reductase ActVB (actVB, K14631); FMN reductase [NAD(P)H] (nfrA2, K19286); nitrilotriacetate monooxygenase reductase component (ntaB, nmoB, K20146); flavin reductase (NADH) subunit 1 (nfr1, K22393); flavin reductase (NADH) subunit 2 (nfr2, K22394); flavin-dependent trigonelline monooxygenase, reductase component (tgnA, K23462); 4-hydroxyphenylacetate 3-hydroxylase, reductase component (C1-hpah, K23470); sulfoquinovose monooxygenase component (smoA, K28637). Then: Reaction R06696: 6-Deoxydihydrokalafungin + Oxygen <=> Dihydrokalafungin + H2O. Catalysed by C-6 monooxygenase (actVA6, K14632).

Elloramycin biosynthesis, 8-demethyltetracenomycin C => elloramycin A (module M00784):
Step 1: 8-Demethyltetracenomycin C <=> 8-Demethyl-8-alpha-L-rhamnosyltetracenomycin C. Reaction R10955: dTDP-L-rhamnose + 8-Demethyltetracenomycin C <=> dTDP + 8-Demethyl-8-alpha-L-rhamnosyltetracenomycin C [EC 2.4.1.331]. Catalysed by 8-demethyltetracenomycin C L-rhamnosyltransferase (elmGT, K19566).
Step 2: 8-Demethyl-8-alpha-L-rhamnosyltetracenomycin C <=> 8-Demethyl-8-(2-O-methyl-alpha-L-rhamnosyl)tetracenomycin C. Reaction R10956: S-Adenosyl-L-methionine + 8-Demethyl-8-alpha-L-rhamnosyltetracenomycin C <=> S-Adenosyl-L-homocysteine + 8-Demethyl-8-(2-O-methyl-alpha-L-rhamnosyl)tetracenomycin C [EC 2.1.1.305]. Catalysed by 8-demethyl-8-alpha-L-rhamnosyltetracenomycin-C 2'-O-methyltransferase (elmMI, K19567).
Step 3: 8-Demethyl-8-(2-O-methyl-alpha-L-rhamnosyl)tetracenomycin C <=> 8-Demethyl-8-(2,3-di-O-methyl-alpha-L-rhamnosyl)tetracenomycin C. Reaction R10957: S-Adenosyl-L-methionine + 8-Demethyl-8-(2-O-methyl-alpha-L-rhamnosyl)tetracenomycin C <=> S-Adenosyl-L-homocysteine + 8-Demethyl-8-(2,3-di-O-methyl-alpha-L-rhamnosyl)tetracenomycin C [EC 2.1.1.306]. Catalysed by 8-demethyl-8-(2-methoxy-alpha-L-rhamnosyl)tetracenomycin-C 3'-O-methyltransferase (elmMII, K19568).
Step 4: 8-Demethyl-8-(2,3-di-O-methyl-alpha-L-rhamnosyl)tetracenomycin C <=> 8-Demethyl-8-(2,3,4-tri-O-methyl-alpha-L-rhamnosyl)tetracenomycin C. Reaction R10958: S-Adenosyl-L-methionine + 8-Demethyl-8-(2,3-di-O-methyl-alpha-L-rhamnosyl)tetracenomycin C <=> S-Adenosyl-L-homocysteine + 8-Demethyl-8-(2,3,4-tri-O-methyl-alpha-L-rhamnosyl)tetracenomycin C [EC 2.1.1.307]. Catalysed by 8-demethyl-8-(2,3-dimethoxy-alpha-L-rhamnosyl)tetracenomycin-C 4'-O-methyltransferase (elmMIII, K19569).
Step 5: 8-Demethyl-8-(2,3,4-tri-O-methyl-alpha-L-rhamnosyl)tetracenomycin C <=> Elloramycin A. Reaction R10959: S-Adenosyl-L-methionine + 8-Demethyl-8-(2,3,4-tri-O-methyl-alpha-L-rhamnosyl)tetracenomycin C <=> S-Adenosyl-L-homocysteine + Elloramycin A [EC 2.1.1.-]. Catalysed by 8-demethyl-8-(2,3,4-trimethoxy-alpha-L-rhamnosyl)tetracenomycin-C O-methyltransferase (elmD, K19570).

Denitrification, nitrate => nitrogen (module M00529):
Step 1: Nitrate <=> Nitrite. Reaction R00798: Nitrite + Acceptor + H2O <=> Nitrate + Reduced acceptor [EC 1.7.99.-]. Catalysed by assimilatory nitrate reductase electron transfer subunit (nasB, K00360); nitrate reductase / nitrite oxidoreductase, alpha subunit (narG, narZ, K00370); nitrate reductase / nitrite oxidoreductase, beta subunit (narH, narY, K00371); assimilatory nitrate reductase catalytic subunit (nasC, nasA, K00372); nitrate reductase gamma subunit (narI, narV, K00374); nitrate reductase (cytochrome) (napA, K02567); nitrate reductase (cytochrome), electron transfer subunit (napB, K02568).
- Alternative to step 1: Nitrate <=> Nitrite. Reaction R03071: 2 Ferrocytochrome + Nitrate <=> 2 Ferricytochrome + Nitrite + H2O [EC 1.9.6.1]. Catalysed by nitrate reductase (cytochrome) (napA, K02567).
Step 2: Nitrite <=> Nitric oxide. Reaction R00783 (nirK, nirS), as in step 4 of module M01069. Alternatively: Reaction R00785 (nirK, nirS), as in step 4 of module M01069.
Step 3: Nitric oxide <=> Nitrous oxide. Reaction R00294 (norC, norB), as in step 5 of module M01069.
Step 4: Nitrous oxide <=> Nitrogen. Reaction R02804 (nosZ), as in step 6 of module M01069.

Homoprotocatechuate degradation, homoprotocatechuate => 2-oxohept-3-enedioate (module M00533):
Step 1: 3,4-Dihydroxyphenylacetate <=> 2-Hydroxy-5-carboxymethylmuconate semialdehyde. Reaction R03303: 3,4-Dihydroxyphenylacetate + Oxygen <=> 2-Hydroxy-5-carboxymethylmuconate semialdehyde [EC 1.13.11.15]. Catalysed by 3,4-dihydroxyphenylacetate 2,3-dioxygenase (hpaD, hpcB, K00455).
Step 2: 2-Hydroxy-5-carboxymethylmuconate semialdehyde <=> 5-Carboxymethyl-2-hydroxymuconate. Reaction R04418: 2-Hydroxy-5-carboxymethylmuconate semialdehyde + NAD+ + H2O <=> 5-Carboxymethyl-2-hydroxymuconate + NADH + H+ [EC 1.1.1.312, 1.2.1.60]. Catalysed by 5-carboxymethyl-2-hydroxymuconic-semialdehyde dehydrogenase (hpaE, hpcC, K00151); 2-hydroxy-4-carboxymuconate semialdehyde hemiacetal dehydrogenase (ligC, K10219).
Step 3: Reaction R04379: 5-Carboxymethyl-2-hydroxymuconate <=> 5-Carboxy-2-oxohept-3-enedioate [EC 5.3.3.10]. Catalysed by 5-carboxymethyl-2-hydroxymuconate isomerase (hpaF, hpcD, K01826).
Step 4: 5-Carboxy-2-oxohept-3-enedioate <=> 2-Hydroxyhepta-2,4-dienedioate. Reaction R04380: 5-Carboxy-2-oxohept-3-enedioate <=> 2-Hydroxyhepta-2,4-dienedioate + CO2 [EC 4.1.1.68]. Catalysed by 5-oxopent-3-ene-1,2,5-tricarboxylate decarboxylase / 2-hydroxyhepta-2,4-diene-1,7-dioate isomerase (hpaG, K05921).
Step 5: 2-Hydroxyhepta-2,4-dienedioate <=> 2-Oxohept-3-enedioate. Reaction R04134: 2-Oxohept-3-enedioate <=> 2-Hydroxyhepta-2,4-dienedioate [EC 5.3.3.-]. Catalysed by 5-oxopent-3-ene-1,2,5-tricarboxylate decarboxylase / 2-hydroxyhepta-2,4-diene-1,7-dioate isomerase (hpaG, K05921).

Cumate degradation, p-cumate => 2-oxopent-4-enoate + 2-methylpropanoate (module M00539):
Step 1: p-Cumate <=> cis-2,3-Dihydroxy-2,3-dihydro-p-cumate. Reaction R05247: p-Cumate + Oxygen + NADH + H+ <=> cis-2,3-Dihydroxy-2,3-dihydro-p-cumate + NAD+ [EC 1.14.12.25]. Catalysed by p-cumate 2,3-dioxygenase subunit alpha (cmtAb, K10619); p-cumate 2,3-dioxygenase subunit beta (cmtAc, K16303); p-cumate 2,3-dioxygenase ferredoxin component (cmtAd, K16304); p-cumate 2,3-dioxygenase ferredoxin reductase component (cmtAa, K18227).
Step 2: cis-2,3-Dihydroxy-2,3-dihydro-p-cumate <=> 2,3-Dihydroxy-p-cumate. Reaction R05240: cis-2,3-Dihydroxy-2,3-dihydro-p-cumate + NAD+ <=> 2,3-Dihydroxy-p-cumate + NADH + H+ [EC 1.3.1.58]. Catalysed by 2,3-dihydroxy-2,3-dihydro-p-cumate dehydrogenase (cmtB, K10620).
Step 3: 2,3-Dihydroxy-p-cumate <=> 2-Hydroxy-3-carboxy-6-oxo-7-methylocta-2,4-dienoate. Reaction R05248: 2,3-Dihydroxy-p-cumate + Oxygen <=> 2-Hydroxy-3-carboxy-6-oxo-7-methylocta-2,4-dienoate [EC 1.13.11.-]. Catalysed by 2,3-dihydroxy-p-cumate/2,3-dihydroxybenzoate 3,4-dioxygenase (cmtC, dhbA, K10621).
Step 4: 2-Hydroxy-3-carboxy-6-oxo-7-methylocta-2,4-dienoate <=> 2-Hydroxy-6-oxo-7-methylocta-2,4-dienoate. Reaction R05377: 2-Hydroxy-3-carboxy-6-oxo-7-methylocta-2,4-dienoate <=> 2-Hydroxy-6-oxo-7-methylocta-2,4-dienoate + CO2 [EC 4.1.1.-]. Catalysed by HCOMODA/2-hydroxy-3-carboxy-muconic semialdehyde decarboxylase (cmtD, dhbB, K10622).
Step 5: 2-Hydroxy-6-oxo-7-methylocta-2,4-dienoate <=> 2-Hydroxy-2,4-pentadienoate + 2-Methylpropanoate. Reaction R05364: 2-Hydroxy-6-oxo-7-methylocta-2,4-dienoate + H2O <=> 2-Methylpropanoate + 2-Hydroxy-2,4-pentadienoate [EC 3.7.1.-]. Catalysed by HOMODA hydrolase (cmtE, K10623).

Benzoate degradation, cyclohexanecarboxylic acid =>pimeloyl-CoA (module M00540):
Step 1: Cyclohexane-1-carboxylate <=> Cyclohexane-1-carbonyl-CoA. Reaction R05620: Cyclohexane-1-carboxylate + CoA + ATP <=> Cyclohexane-1-carbonyl-CoA + AMP + Diphosphate [EC 6.2.1.-]. Catalysed by cyclohexanecarboxylate-CoA ligase (aliA, K04116).
Step 2: Cyclohexane-1-carbonyl-CoA <=> Cyclohex-1-ene-1-carbonyl-CoA. Reaction R05619: Cyclohexane-1-carbonyl-CoA + Acceptor <=> Cyclohex-1-ene-1-carbonyl-CoA + Reduced acceptor [EC 1.3.-.-]. Catalysed by cyclohexanecarboxyl-CoA dehydrogenase (aliB, K04117).
Step 3: Cyclohex-1-ene-1-carbonyl-CoA <=> 2-Hydroxycyclohexane-1-carbonyl-CoA. Reaction R05600: Cyclohex-1-ene-1-carbonyl-CoA + H2O <=> 2-Hydroxycyclohexane-1-carbonyl-CoA [EC 4.2.1.-]. Catalysed by cyclohex-1-ene-1-carboxyl-CoA hydratase (badK, K07534).
Step 4: 2-Hydroxycyclohexane-1-carbonyl-CoA <=> 2-Oxocyclohexane-1-carbonyl-CoA. Reaction R05582: 2-Hydroxycyclohexane-1-carbonyl-CoA + NAD+ <=> 2-Oxocyclohexane-1-carbonyl-CoA + NADH + H+ [EC 1.1.1.-]. Catalysed by 2-hydroxycyclohexanecarboxyl-CoA dehydrogenase (badH, K07535).
Step 5: 2-Oxocyclohexane-1-carbonyl-CoA <=> Pimeloyl-CoA. Reaction R05592: 2-Oxocyclohexane-1-carbonyl-CoA + H2O <=> Pimeloyl-CoA [EC 3.1.2.-]. Catalysed by 2-ketocyclohexanecarboxyl-CoA hydrolase (badI, K07536).

Ascorbate degradation, ascorbate => D-xylulose-5P (module M00550):
Step 1: Ascorbate <=> L-Ascorbate 6-phosphate. Reaction R07671: Protein N(pi)-phospho-L-histidine + Ascorbate <=> Protein histidine + L-Ascorbate 6-phosphate [EC 2.7.1.194]. Catalysed by ascorbate PTS system EIIA or EIIAB component (ulaC, sgaA, K02821); ascorbate PTS system EIIB component (ulaB, sgaB, K02822); ascorbate PTS system EIIC component (ulaA, sgaT, K03475).
Step 2: L-Ascorbate 6-phosphate <=> 3-Dehydro-L-gulonate 6-phosphate. Reaction R07677: L-Ascorbate 6-phosphate + H2O <=> 3-Dehydro-L-gulonate 6-phosphate [EC 3.1.1.-]. Catalysed by L-ascorbate 6-phosphate lactonase (ulaG, K03476).
Step 3: 3-Dehydro-L-gulonate 6-phosphate <=> L-Xylulose 5-phosphate. Reaction R07125: 3-Dehydro-L-gulonate 6-phosphate + H+ <=> L-Xylulose 5-phosphate + CO2 [EC 4.1.1.85]. Catalysed by 3-dehydro-L-gulonate-6-phosphate decarboxylase (ulaD, sgaH, K03078).
Step 4: L-Xylulose 5-phosphate <=> L-Ribulose 5-phosphate. Reaction R03244: L-Ribulose 5-phosphate <=> L-Xylulose 5-phosphate [EC 5.1.3.22]. Catalysed by L-ribulose-5-phosphate 3-epimerase (ulaE, sgaU, K03079).
Step 5: Reaction R05850: L-Ribulose 5-phosphate <=> D-Xylulose 5-phosphate [EC 5.1.3.4]. Catalysed by L-ribulose-5-phosphate 4-epimerase (araD, ulaF, K03077).

Methanogenesis, methylamine/dimethylamine/trimethylamine => methane (module M00563):
Step 1: Methylamine <=> 2-(Methylthio)ethanesulfonate. Reaction R09998: Methylamine + Coenzyme M <=> Ammonia + 2-(Methylthio)ethanesulfonate [EC 2.1.1.247, 2.1.1.248]. Catalysed by [methyl-Co(III) methylamine-specific corrinoid protein]:coenzyme M methyltransferase (mtbA, K14082); methylamine---corrinoid protein Co-methyltransferase (mtmB, K16176); monomethylamine corrinoid protein (mtmC, K16177).
Step 2: New starting compound: Dimethylamine <=> 2-(Methylthio)ethanesulfonate. Reaction R09999: Dimethylamine + Coenzyme M <=> 2-(Methylthio)ethanesulfonate + Methylamine [EC 2.1.1.247, 2.1.1.249]. Catalysed by [methyl-Co(III) methylamine-specific corrinoid protein]:coenzyme M methyltransferase (mtbA, K14082); dimethylamine---corrinoid protein Co-methyltransferase (mtbB, K16178); dimethylamine corrinoid protein (mtbC, K16179).
Step 3: New starting compound: Trimethylamine <=> 2-(Methylthio)ethanesulfonate. Reaction R09124: Trimethylamine + Coenzyme M <=> 2-(Methylthio)ethanesulfonate + Dimethylamine [EC 2.1.1.247, 2.1.1.250]. Catalysed by [methyl-Co(III) methylamine-specific corrinoid protein]:coenzyme M methyltransferase (mtbA, K14082); trimethylamine---corrinoid protein Co-methyltransferase (mttB, K14083); trimethylamine corrinoid protein (mttC, K14084).
Step 4: 2-(Methylthio)ethanesulfonate + Coenzyme B <=> Methane + Coenzyme M 7-mercaptoheptanoylthreonine-phosphate heterodisulfide. Reaction R04541 (mcrA, mcrB, mcrG), as in step 7 of module M00567.
Step 5: Coenzyme M 7-mercaptoheptanoylthreonine-phosphate heterodisulfide <=> Coenzyme B. Reaction R11931 (hdrA2, hdrB2, hdrC2, hdrA1, hdrB1, hdrC1), as in step 8 of module M00567. Alternatively: Reaction R04540 (hdrD, hdrE), as in step 8 of module M00567. Alternatively: Reaction R11928 (hdrA2, hdrB2, hdrC2), as in step 8 of module M00567. Alternatively: Reaction R11943 (hdrA2, hdrB2, hdrC2, mvhA, mvhD, mvhG), as in step 8 of module M00567. Alternatively: Reaction R11944 (fdhB, hdrA2, hdrB2, hdrC2, mvhD, fdhA), as in step 8 of module M00567.

N-glycan precursor trimming (module M00073):
Step 1: (Glc)3 (GlcNAc)2 (Man)9 (Asn)1 <=> (Glc)2 (GlcNAc)2 (Man)9 (Asn)1. Reaction R05979: H2O + G00009 <=> beta-D-Glucose + G00171 [EC 3.2.1.106]. Catalysed by mannosyl-oligosaccharide glucosidase (MOGS, K01228).
Step 2: (Glc)2 (GlcNAc)2 (Man)9 (Asn)1 <=> (Glc)1 (GlcNAc)2 (Man)9 (Asn)1. Reaction R05980: H2O + G00171 <=> D-Glucose + G00010 [EC 3.2.1.207]. Catalysed by mannosyl-oligosaccharide alpha-1,3-glucosidase (GANAB, K05546).
Step 3: (Glc)1 (GlcNAc)2 (Man)9 (Asn)1 <=> (GlcNAc)2 (Man)9 (Asn)1. Reaction R05981: H2O + G00010 <=> D-Glucose + G00011 [EC 3.2.1.207]. Catalysed by mannosyl-oligosaccharide alpha-1,3-glucosidase (GANAB, K05546).
Step 4: (GlcNAc)2 (Man)9 (Asn)1 <=> (GlcNAc)2 (Man)8 (Asn)1. Reaction R06722: H2O + G00011 <=> D-Mannose + G10694 [EC 3.2.1.209]. Catalysed by endoplasmic reticulum Man9GlcNAc2 1,2-alpha-mannosidase (MAN1B, MNS3, K23741).
Step 5: (GlcNAc)2 (Man)8 (Asn)1 <=> (GlcNAc)2 (Man)5 (Asn)1. Reaction R12479: G10694 + 3 H2O <=> G00012 + 3 D-Mannose [EC 3.2.1.113]. Catalysed by mannosyl-oligosaccharide alpha-1,2-mannosidase (MAN1A_C, MNS1_2, K01230).

N-glycan biosynthesis, high-mannose type (module M00074):
Step 1: (Glc)2 (GlcNAc)2 (Man)9 (Asn)1 <=> (Glc)1 (GlcNAc)2 (Man)9 (Asn)1. Reaction R05980 (GANAB), as in step 2 of module M00073.
Step 2: (Glc)1 (GlcNAc)2 (Man)9 (Asn)1 <=> (GlcNAc)2 (Man)9 (Asn)1. Reaction R05981 (GANAB), as in step 3 of module M00073.
Step 3: (GlcNAc)2 (Man)9 (Asn)1 <=> (GlcNAc)2 (Man)8 (Asn)1. Reaction R06722 (MAN1B), as in step 4 of module M00073.
Step 4: (GlcNAc)2 (Man)8 (Asn)1 <=> (GlcNAc)2 (Man)5 (Asn)1. Reaction R12479 (MAN1A_C), as in step 5 of module M00073.
Step 5: (GlcNAc)2 (Man)5 (Asn)1 => (GlcNAc)2 (Man)9 (Asn)1. Reaction R08599: GDP-D-mannose + G10694 <=> GDP + G01813 [EC 2.4.1.232]. Catalysed by alpha 1,6-mannosyltransferase (OCH1, K05528).

Dermatan sulfate degradation (module M00076):
Step 1: Dermatan sulfate <=> (GalNAc)2 (GlcA)1 (LIdoA)1 (S)3. Reaction R07820: Dermatan sulfate + H2O <=> Dermatan sulfate + G13041 [EC 3.2.-.-].
Step 2: (GalNAc)2 (GlcA)1 (LIdoA)1 (S)3 <=> (GalNAc)2 (GlcA)1 (LIdoA)1 (S)2. Reaction R07821: G13041 + H2O <=> G13042 + Sulfate [EC 3.1.6.13]. Catalysed by iduronate 2-sulfatase (IDS, K01136).
Step 3: (GalNAc)2 (GlcA)1 (LIdoA)1 (S)2 <=> (GalNAc)2 (GlcA)1 (S)2. Reaction R07822: G13042 + H2O <=> G12336 + L-Iduronic acid [EC 3.2.1.76]. Catalysed by L-iduronidase (IDUA, K01217).
Step 4: (GalNAc)2 (GlcA)1 (S)2 <=> (GalNAc)2 (GlcA)1 (S)1. Reaction R07823: G12336 + H2O <=> G13043 + Sulfate [EC 3.1.6.12]. Catalysed by arylsulfatase B (ARSB, K01135).
Step 5: (GalNAc)2 (GlcA)1 (S)1 <=> DWA-2. Reaction R07824: G13043 + H2O <=> DWA-2 + N-Acetylgalactosamine [EC 3.2.1.35]. Catalysed by hyaluronoglucosaminidase (hya, K01197).

Galacturonate degradation, bacteria, galacturonate => pyruvate + glyceraldehyde-3P (module M00631):
Step 1: Reaction R01983: D-Galacturonate <=> D-Tagaturonate [EC 5.3.1.12]. Catalysed by glucuronate isomerase (uxaC, K01812).
Step 2: D-Tagaturonate <=> D-Altronate. Reaction R02555: D-Altronate + NAD+ <=> D-Tagaturonate + NADH + H+ [EC 1.1.1.58]. Catalysed by tagaturonate reductase (uxaB, K00041).
Step 3: D-Altronate <=> 2-Dehydro-3-deoxy-D-gluconate. Reaction R01540: D-Altronate <=> 2-Dehydro-3-deoxy-D-gluconate + H2O [EC 4.2.1.7]. Catalysed by altronate hydrolase (uxaA, K01685); altronate dehydratase small subunit (uxaA1, K16849); altronate dehydratase large subunit (uxaA2, K16850).
Step 4: 2-Dehydro-3-deoxy-D-gluconate <=> 2-Dehydro-3-deoxy-6-phospho-D-gluconate. Reaction R01541 (kdgK, sskdgK, kdgK1_2), as in step 2 of module M00633.
Step 5: 2-Dehydro-3-deoxy-6-phospho-D-gluconate <=> Pyruvate + D-Glyceraldehyde 3-phosphate. Reaction R05605 (eda, kdpgA, dgaF, kdgA), as in step 3 of module M00633.

Paspaline biosynthesis, geranylgeranyl-PP + indoleglycerol phosphate => paspaline (module M00661):
Step 1: Geranylgeranyl diphosphate + Indoleglycerol phosphate <=> 3-Geranylgeranylindole. Reaction R10349: Geranylgeranyl diphosphate + Indoleglycerol phosphate <=> 3-Geranylgeranylindole + D-Glyceraldehyde 3-phosphate + Diphosphate. Catalysed by geranylgeranyldiphosphate transferase (PAXC, ATMC, K18385).
Step 2: 3-Geranylgeranylindole <=> 10,11-Epoxy-3-geranylgeranylindole. Reaction R10350: 3-Geranylgeranylindole + Oxygen + NADPH + H+ <=> 10,11-Epoxy-3-geranylgeranylindole + NADP+ + H2O [EC 1.14.13.-]. Catalysed by FAD dependent monooxygenase (PAXM, ATMM, K18386).
Step 3: Reaction R10352: 10,11-Epoxy-3-geranylgeranylindole <=> Emindole SB. Catalysed by paspaline synthase (PAXB, ATMB, K18387).
Step 4: Emindole SB <=> 14,15-Epoxyemindole SB. Reaction R10351: Emindole SB + Oxygen + NADPH + H+ <=> 14,15-Epoxyemindole SB + NADP+ + H2O [EC 1.14.13.-]. Catalysed by FAD dependent monooxygenase (PAXM, ATMM, K18386).
Step 5: Reaction R10353: 14,15-Epoxyemindole SB <=> Paspaline. Catalysed by paspaline synthase (PAXB, ATMB, K18387).

Biotin biosynthesis, BioI pathway, long-chain-acyl-ACP => pimeloyl-ACP => biotin (module M00573):
Step 1: Long-chain acyl-[acyl-carrier protein] <=> Pimeloyl-[acyl-carrier protein]. Reaction R10123: Long-chain acyl-[acyl-carrier protein] + 2 Reduced flavodoxin + 3 Oxygen <=> Pimeloyl-[acyl-carrier protein] + n-Alkanal + 2 Oxidized flavodoxin + 3 H2O [EC 1.14.14.46]. Catalysed by pimeloyl-[acyl-carrier protein] synthase (bioI, CYP107H, K16593).
Step 2: Pimeloyl-[acyl-carrier protein] <=> 8-Amino-7-oxononanoate. Reaction R10124 (bioF), as in step 1 of module M00123.
Step 3: 8-Amino-7-oxononanoate <=> 7,8-Diaminononanoate. Reaction R10699 (bioA), as in the alternative to step 3 of module M00123.
Step 4: 7,8-Diaminononanoate <=> Dethiobiotin. Reaction R03182 (bioD, BIO3-BIO1), as in step 4 of module M00123.
Step 5: Dethiobiotin <=> Biotin. Reaction R01078 (bioB), as in step 5 of module M00123.

Fatty acid biosynthesis, initiation (module M00082):
Step 1: Acetyl-CoA <=> Malonyl-CoA. Reaction R00742 (ACACB, accC, accA, accD, acetyl-CoA/propionyl-CoA carboxylase, accB, ACACA, bccA, biotin carboxyl carrier protein, accD6, pccB, pccX), as in step 1 of module M00376.
Step 2: Malonyl-CoA <=> Malonyl-[acyl-carrier protein]. Reaction R01626 (fabD, FASN, FAS1, fas), as in step 2 of module M00886.
Step 3: From the substrate of step 1: Acetyl-CoA <=> Acetyl-[acyl-carrier protein]. Reaction R01624: Acetyl-CoA + Acyl-carrier protein <=> CoA + Acetyl-[acyl-carrier protein] [EC 2.3.1.38, 2.3.1.85, 2.3.1.86, 2.3.1.-]. Catalysed by fatty acid synthase, animal type (FASN, K00665); fatty acid synthase subunit beta, fungi type (FAS1, K00668); fatty acid synthase, bacteria type (fas, K11533).
Step 4: Acetyl-[acyl-carrier protein] + Malonyl-[acyl-carrier protein] <=> Acetoacetyl-[acp]. Reaction R04355 (fabB, FASN, FAS2, fabF, fas), as in step 1 of module M00083.
- Alternative to steps 3-4: Acetyl-CoA + Malonyl-[acyl-carrier protein] <=> Acetoacetyl-[acp]. Reaction R10707: Acetyl-CoA + Malonyl-[acyl-carrier protein] <=> Acetoacetyl-[acp] + CoA + CO2 [EC 2.3.1.180]. Catalysed by 3-oxoacyl-[acyl-carrier-protein] synthase III (fabH, K00648); acetoacetyl-[acyl-carrier protein] synthase (fabY, K18473).

Oleandomycin biosynthesis, malonyl-CoA + methylmalonyl-CoA => 8,8a-deoxyoleandolide => oleandomycin (module M00775):
Step 1: Malonyl-CoA + Methylmalonyl-CoA <=> 8,8a-Deoxyoleandolide. Reaction R06453: Malonyl-CoA + 6 Methylmalonyl-CoA + 6 NADPH + 6 H+ <=> 8,8a-Deoxyoleandolide + 7 CoA + 7 CO2 + H2O + 6 NADP+. Catalysed by 8,8a-deoxyoleandolide synthase 1 (oleAI, K16007); 8,8a-deoxyoleandolide synthase 2 (oleAII, K24565); 8,8a-deoxyoleandolide synthase 3 (oleAIII, K24566).
Step 2: 8,8a-Deoxyoleandolide <=> Oleandolide. Reaction R06454: 8,8a-Deoxyoleandolide + 2 NADPH + 2 H+ + 2 Oxygen <=> Oleandolide + 2 NADP+ + 3 H2O. Catalysed by cytochrome P450 monooxygenase OleP (oleP, CYP107D, K16008).
Step 3: Oleandolide <=> L-Olivosyl-oleandolide. Reaction R06455: Oleandolide + dTDP-L-olivose <=> L-Olivosyl-oleandolide + dTDP. Catalysed by glycosyltransferase OleGII (oleGII, K16009).
Step 4: L-Olivosyl-oleandolide <=> L-Oleandrosyl-oleandolide. Reaction R06456: L-Olivosyl-oleandolide + S-Adenosyl-L-methionine <=> L-Oleandrosyl-oleandolide + S-Adenosyl-L-homocysteine [EC 2.1.1.239]. Catalysed by L-olivosyl-oleandolide 3-O-methyltransferase (oleY, K13320).
Step 5: L-Oleandrosyl-oleandolide <=> Oleandomycin. Reaction R06457: L-Oleandrosyl-oleandolide + dTDP-D-desosamine <=> Oleandomycin + dTDP. Catalysed by desosaminyltransferase OleGI (oleGI, K16010).

Ketone body biosynthesis, acetyl-CoA => acetoacetate/3-hydroxybutyrate/acetone (module M00088):
Step 1: Acetyl-CoA <=> Acetoacetyl-CoA. Reaction R00238 (ACAT, fadA, ACAA2, HADHB, ACAA1), as in step 28 of module M00087.
Step 2: Acetoacetyl-CoA + Acetyl-CoA <=> (S)-3-Hydroxy-3-methylglutaryl-CoA. Reaction R01978 (HMGCS), as in step 2 of module M00849.
Step 3: (S)-3-Hydroxy-3-methylglutaryl-CoA <=> Acetoacetate + Acetyl-CoA. Reaction R01360 (HMGCL), as in step 8 of module M00036.
Step 4: Acetoacetate <=> (R)-3-Hydroxybutanoate. Reaction R01361: (R)-3-Hydroxybutanoate + NAD+ <=> Acetoacetate + NADH + H+ [EC 1.1.1.30]. Catalysed by 3-hydroxybutyrate dehydrogenase (BDH1, bdhA, K00019).
Step 5: From the product of step 3: Acetoacetate <=> Acetone. Reaction R01366: Acetoacetate <=> Acetone + CO2 [EC 4.1.1.4]. Catalysed by acetoacetate decarboxylase (adc, K01574).

KDO2-lipid A modification pathway (module M00867):
Step 1: H. pylori KDO2-lipid A <=> 1-Dephospho-KDO2-lipid A. Reaction R12201: H. pylori KDO2-lipid A + H2O <=> 1-Dephospho-KDO2-lipid A + Orthophosphate [EC 3.1.3.-]. Catalysed by lipid A 1-phosphatase (lpxE, K12977).
Step 2: 1-Dephospho-KDO2-lipid A <=> 1-PEtN-KDO2-lipid A. Reaction R12202: Phosphatidylethanolamine + 1-Dephospho-KDO2-lipid A <=> Diacylglycerol + 1-PEtN-KDO2-lipid A [EC 2.7.8.43]. Catalysed by lipid A ethanolaminephosphotransferase (eptA, pmrC, K03760).
Step 3: 1-PEtN-KDO2-lipid A <=> 1-PEtN-KDO-lipid A. Reaction R12219: 1-PEtN-KDO2-lipid A + H2O <=> 1-PEtN-KDO-lipid A + 3-Deoxy-D-manno-octulosonate [EC 3.2.1.144]. Catalysed by 3-deoxy-D-manno-octulosonic acid-hydrolase (kdoH1, K23082); 3-deoxy-D-manno-octulosonic acid-hydrolase (kdoH2, K23083).
Step 4: 1-PEtN-KDO-lipid A <=> 4'-Dephosphorylated 1-PEtN-KDO-lipid A. Reaction R12203: 1-PEtN-KDO-lipid A + H2O <=> 4'-Dephosphorylated 1-PEtN-KDO-lipid A + Orthophosphate [EC 3.1.3.-]. Catalysed by lipid A 4'-phosphatase (lpxF, K23159).
Step 5: 4'-Dephosphorylated 1-PEtN-KDO-lipid A <=> H. pylori KDO-lipid A. Reaction R12204: 4'-Dephosphorylated 1-PEtN-KDO-lipid A + H2O <=> H. pylori KDO-lipid A + (R)-3-(Tetradecanoyloxy)hexadecanoic acid [EC 3.1.1.-]. Catalysed by lipid A 3-O-deacylase (lpxR, K09953).

dTDP-L-mycarose biosynthesis (module M00798):
Step 1: dTDP-4-oxo-6-deoxy-D-glucose <=> dTDP-3,4-dioxo-2,6-dideoxy-D-glucose. Reaction R05518: dTDP-4-oxo-6-deoxy-D-glucose <=> dTDP-3,4-dioxo-2,6-dideoxy-D-glucose + H2O [EC 4.2.1.159]. Catalysed by dTDP-4-dehydro-6-deoxy-alpha-D-glucopyranose 2,3-dehydratase (evaA, eryBVI, K16435).
Step 2: dTDP-3,4-dioxo-2,6-dideoxy-D-glucose <=> dTDP-4-oxo-2,6-dideoxy-D-allose. Reaction R11051: dTDP-3,4-dioxo-2,6-dideoxy-D-glucose + NADPH + H+ <=> dTDP-4-oxo-2,6-dideoxy-D-allose + NADP+ [EC 1.1.1.-]. Catalysed by NDP-hexose C3-ketoreductase / dTDP-4-oxo-2-deoxy-alpha-D-pentos-2-ene 2,3-reductase (eryBII, tylCII, K13315).
Step 3: dTDP-4-oxo-2,6-dideoxy-D-allose <=> dTDP-3-methyl-4-oxo-2,6-dideoxy-D-glucose. Reaction R08933: S-Adenosyl-L-methionine + dTDP-4-oxo-2,6-dideoxy-D-allose <=> S-Adenosyl-L-homocysteine + dTDP-3-methyl-4-oxo-2,6-dideoxy-D-glucose [EC 2.1.1.-]. Catalysed by NDP-4-keto-2,6-dideoxyhexose 3-C-methyltransferase (eryBIII, tylCIII, K13317).
Step 4: Reaction R08934: dTDP-3-methyl-4-oxo-2,6-dideoxy-D-glucose <=> dTDP-3-methyl-4-oxo-2,6-dideoxy-L-allose [EC 5.1.3.-]. Catalysed by NDP-hexose 5-epimerase (tylCVII, tylK, K13316); 5-epimerase (evaD, eryBVII, K16438).
Step 5: dTDP-3-methyl-4-oxo-2,6-dideoxy-L-allose <=> dTDP-L-mycarose. Reaction R06436: dTDP-3-methyl-4-oxo-2,6-dideoxy-L-allose + NADPH + H+ <=> dTDP-L-mycarose + NADP+ [EC 1.1.1.-]. Catalysed by dTDP-4-keto-6-deoxy-L-hexose 4-reductase (eryBIV, tylCIV, K13318).

dTDP-L-oleandrose biosynthesis (module M00799):
Step 1: dTDP-4-oxo-6-deoxy-D-glucose <=> dTDP-3,4-dioxo-2,6-dideoxy-D-glucose. Reaction R05518 (evaA), as in step 1 of module M00798.
Step 2: dTDP-3,4-dioxo-2,6-dideoxy-D-glucose <=> dTDP-4-oxo-2,6-dideoxy-D-allose. Reaction R11051 (eryBII), as in step 2 of module M00798.
Step 3: Reaction R06433: dTDP-4-oxo-2,6-dideoxy-D-allose <=> dTDP-4-oxo-2,6-dideoxy-L-mannose [EC 5.1.3.-]. Catalysed by 5-epimerase (evaD, eryBVII, K16438).
Step 4: dTDP-4-oxo-2,6-dideoxy-L-mannose <=> dTDP-3-O-methyl-4-oxo-2,6-dideoxy-L-mannose. Reaction R11041: S-Adenosyl-L-methionine + dTDP-4-oxo-2,6-dideoxy-L-mannose <=> S-Adenosyl-L-homocysteine + dTDP-3-O-methyl-4-oxo-2,6-dideoxy-L-mannose [EC 2.1.1.-]. Catalysed by 3-O-methyltransferase (aveBVII, avrH, K19856).
Step 5: Reaction R11042: dTDP-3-O-methyl-4-oxo-2,6-dideoxy-L-mannose <=> dTDP-L-oleandrose. Catalysed by dTDP-4-keto-6-deoxy-L-hexose 4-reductase (aveBIV, avrE, K19857).

dTDP-D-forosamine biosynthesis (module M00802):
Step 1: dTDP-4-oxo-6-deoxy-D-glucose <=> dTDP-3,4-dioxo-2,6-dideoxy-D-glucose. Reaction R05518 (evaA), as in step 1 of module M00798.
Step 2: dTDP-3,4-dioxo-2,6-dideoxy-D-glucose <=> dTDP-4-oxo-2,6-dideoxy-D-glucose. Reaction R05526: dTDP-3,4-dioxo-2,6-dideoxy-D-glucose + NADPH + H+ <=> dTDP-4-oxo-2,6-dideoxy-D-glucose + NADP+ [EC 1.1.1.384]. Catalysed by dTDP-3,4-didehydro-2,6-dideoxy-alpha-D-glucose 3-reductase (spnN, oleW, K13327).
Step 3: dTDP-4-oxo-2,6-dideoxy-D-glucose <=> dTDP-4-oxo-2,3,6-trideoxy-D-glucose. Reaction R08930: dTDP-4-oxo-2,6-dideoxy-D-glucose + Reduced ferredoxin + H+ <=> dTDP-4-oxo-2,3,6-trideoxy-D-glucose + H2O + Oxidized ferredoxin [EC 4.2.1.164]. Catalysed by dTDP-4-dehydro-2,6-dideoxy-D-glucose 3-dehydratase (spnQ, K13328).
Step 4: dTDP-4-oxo-2,3,6-trideoxy-D-glucose <=> dTDP-4-amino-2,3,4,6-tetradeoxy-D-glucose. Reaction R08931: dTDP-4-oxo-2,3,6-trideoxy-D-glucose + L-Glutamate <=> dTDP-4-amino-2,3,4,6-tetradeoxy-D-glucose + 2-Oxoglutarate [EC 2.6.1.110]. Catalysed by dTDP-4-dehydro-2,3,6-trideoxy-D-glucose 4-aminotransferase (spnR, K13329).
Step 5: dTDP-4-amino-2,3,4,6-tetradeoxy-D-glucose <=> dTDP-D-forosamine. Reaction R08932: dTDP-4-amino-2,3,4,6-tetradeoxy-D-glucose + 2 S-Adenosyl-L-methionine <=> dTDP-D-forosamine + 2 S-Adenosyl-L-homocysteine [EC 2.1.1.324]. Catalysed by dTDP-4-amino-2,3,4,6-tetradeoxy-D-glucose N,N-dimethyltransferase (spnS, K13330).

dTDP-L-megosamine biosynthesis (module M00800):
Step 1: dTDP-4-oxo-6-deoxy-D-glucose <=> dTDP-3,4-dioxo-2,6-dideoxy-D-glucose. Reaction R05518 (evaA), as in step 1 of module M00798.
Step 2: dTDP-3,4-dioxo-2,6-dideoxy-D-glucose <=> dTDP-3-amino-2,3,6-trideoxy-4-keto-D-glucose. Reaction R06631: dTDP-3,4-dioxo-2,6-dideoxy-D-glucose + L-Glutamate <=> dTDP-3-amino-2,3,6-trideoxy-4-keto-D-glucose + 2-Oxoglutarate [EC 2.6.1.-]. Catalysed by dTDP-3-amino-2,3,6-trideoxy-4-keto-D-glucose/dTDP-3-amino-3,4,6-trideoxy-alpha-D-glucose/dTDP-2,6-dideoxy-D-kanosamine transaminase (evaB, megDII, K16436).
Step 3: dTDP-3-amino-2,3,6-trideoxy-4-keto-D-glucose <=> dTDP-3-N,N-dimethylamino-2,3,6-trideoxy-4-keto-D-glucose. Reaction R11045: 2 S-Adenosyl-L-methionine + dTDP-3-amino-2,3,6-trideoxy-4-keto-D-glucose <=> 2 S-Adenosyl-L-homocysteine + dTDP-3-N,N-dimethylamino-2,3,6-trideoxy-4-keto-D-glucose [EC 2.1.1.-]. Catalysed by dTDP-3-amino-2,3,6-trideoxy-4-keto-D-glucose/dTDP-3-amino-3,4,6-trideoxy-alpha-D-glucopyranose N,N-dimethyltransferase (megDIII, K13326).
Step 4: Reaction R11046: dTDP-3-N,N-dimethylamino-2,3,6-trideoxy-4-keto-D-glucose <=> dTDP-3-N,N-dimethylamino-4-oxo-2,3,6-trideoxy-L-allose [EC 5.1.3.-]. Catalysed by 5-epimerase (evaD, eryBVII, K16438).
Step 5: Reaction R11047: dTDP-3-N,N-dimethylamino-4-oxo-2,3,6-trideoxy-L-allose <=> dTDP-L-megosamine. Catalysed by dTDP-4-keto-6-deoxyhexose 4-ketoreductase (megDV, K13322).

Glycogen biosynthesis, glucose-1P => glycogen/starch (module M00854):
Step 1: D-Glucose 1-phosphate <=> UDP-glucose. Reaction R00289 (UGP2, USP, UGP3, cugP), as in step 1 of module M00129.
Step 2: UDP-glucose <=> Amylose. Reaction R00292: UDP-glucose + Amylose <=> UDP + Amylose [EC 2.4.1.11, 2.4.1.242]. Catalysed by glycogen synthase (GYS, K00693); glycogenin (GYG1, GYG2, K00750); granule-bound starch synthase (WAXY, K13679); glycogen synthase (K16150); glycogen phosphorylase/synthase (K16153); glycogen synthase (glgA, K20812).
Step 3: From the substrate of step 1: D-Glucose 1-phosphate <=> ADP-glucose. Reaction R00948 (glgC), as in step 1 of module M00565.
Step 4: ADP-glucose <=> Amylose. Reaction R02421 (glgA, WAXY), as in step 2 of module M00565.
Step 5: Amylose <=> Starch. Reaction R02110 (GBE1, 1,4-alpha-glucan branching enzyme), as in step 3 of module M00565.

Arginine succinyltransferase pathway, arginine => glutamate (module M00879):
Step 1: L-Arginine <=> N2-Succinyl-L-arginine. Reaction R00832: Succinyl-CoA + L-Arginine <=> CoA + N2-Succinyl-L-arginine [EC 2.3.1.109]. Catalysed by arginine N-succinyltransferase (astA, K00673).
Step 2: N2-Succinyl-L-arginine <=> N2-Succinyl-L-ornithine. Reaction R04189: N2-Succinyl-L-arginine + 2 H2O <=> N2-Succinyl-L-ornithine + CO2 + 2 Ammonia [EC 3.5.3.23]. Catalysed by succinylarginine dihydrolase (astB, K01484).
Step 3: N2-Succinyl-L-ornithine <=> N-Succinyl-L-glutamate 5-semialdehyde. Reaction R04217: N2-Succinyl-L-ornithine + 2-Oxoglutarate <=> N-Succinyl-L-glutamate 5-semialdehyde + L-Glutamate [EC 2.6.1.81]. Catalysed by succinylornithine aminotransferase (astC, K00840).
Step 4: N-Succinyl-L-glutamate 5-semialdehyde <=> N-Succinyl-L-glutamate. Reaction R05049: N-Succinyl-L-glutamate 5-semialdehyde + NAD+ + H2O <=> N-Succinyl-L-glutamate + NADH + H+ [EC 1.2.1.71]. Catalysed by succinylglutamic semialdehyde dehydrogenase (astD, K06447).
Step 5: N-Succinyl-L-glutamate <=> L-Glutamate. Reaction R00411: N-Succinyl-L-glutamate + H2O <=> L-Glutamate + Succinate [EC 3.5.1.96]. Catalysed by succinylglutamate desuccinylase (astE, K05526).

Molybdenum cofactor biosynthesis, GTP => molybdenum cofactor (module M00880):
Step 1: GTP <=> (8S)-3',8-Cyclo-7,8-dihydroguanosine 5'-triphosphate. Reaction R09394: GTP + S-Adenosyl-L-methionine + Reduced acceptor <=> (8S)-3',8-Cyclo-7,8-dihydroguanosine 5'-triphosphate + 5'-Deoxyadenosine + L-Methionine + Acceptor [EC 4.1.99.22]. Catalysed by GTP 3',8-cyclase (moaA, CNX2, K03639); GTP 3',8-cyclase / cyclic pyranopterin monophosphate synthase (MOCS1, K20967).
Step 2: (8S)-3',8-Cyclo-7,8-dihydroguanosine 5'-triphosphate <=> Precursor Z. Reaction R11372: (8S)-3',8-Cyclo-7,8-dihydroguanosine 5'-triphosphate + H2O <=> Precursor Z + Diphosphate [EC 4.6.1.17]. Catalysed by cyclic pyranopterin monophosphate synthase (moaC, CNX3, K03637); GTP 3',8-cyclase / cyclic pyranopterin monophosphate synthase (MOCS1, K20967).
Step 3: Precursor Z <=> Molybdopterin. Reaction R09395: Precursor Z + 2 Thiocarboxy-[sulfur-carrier protein] <=> Molybdopterin + 2 Sulfur-carrier protein [EC 2.8.1.12]. Catalysed by molybdopterin synthase catalytic subunit (MOCS2B, moaE, K03635); MoaE-MoaD fusion protein (moaX, K21142).
Step 4: Molybdopterin <=> Adenylated molybdopterin. Reaction R09726: ATP + Molybdopterin <=> Diphosphate + Adenylated molybdopterin [EC 2.7.7.75]. Catalysed by molybdopterin adenylyltransferase (moaB, K03638); molybdopterin adenylyltransferase (mogA, K03831); gephyrin (GPHN, K15376).
Step 5: Adenylated molybdopterin <=> Molybdoenzyme molybdenum cofactor. Reaction R09735: Adenylated molybdopterin + Molybdate <=> Molybdoenzyme molybdenum cofactor + AMP + H2O [EC 2.10.1.1]. Catalysed by molybdopterin molybdotransferase (moeA, K03750); gephyrin (GPHN, K15376).

Violacein biosynthesis, tryptophan => violacein (module M00808):
Step 1: L-Tryptophan <=> IPA imine. Reaction R11119 (staO, vioA), as in step 1 of module M00805.
Step 2: IPA imine <=> Protodeoxyviolaceinic acid. Reaction R11131: 2 IPA imine <=> Protodeoxyviolaceinic acid. Catalysed by violacein biosynthesis protein VioB (vioB, K20087); violacein biosynthesis protein VioE (vioE, K20088).
Step 3: Protodeoxyviolaceinic acid <=> Protoviolaceinic acid. Reaction R11134: Protodeoxyviolaceinic acid + NADPH + Oxygen + H+ <=> Protoviolaceinic acid + NADP+ + H2O [EC 1.14.13.217]. Catalysed by protodeoxyviolaceinate monooxygenase (vioD, K20089).
Step 4: Protoviolaceinic acid <=> Violaceinic acid. Reaction R11135: Protoviolaceinic acid + Oxygen + NADPH + H+ <=> Violaceinic acid + NADP+ + H2O [EC 1.14.13.224]. Catalysed by violacein synthase (vioC, K20090).
Step 5: Violaceinic acid <=> Violacein. Reaction R11136: Violaceinic acid + Oxygen <=> Violacein + CO2 + H2O. Non-enzymatic.
